INTS3: innate immunity interactions
Curated in InnateDB. Organism: Homo sapiens.

EED physically associates with INTS3 (physical association). anti bait coimmunoprecipitation, epithelial cell, prostate gland, PMID 24457600